Relations of Homo sapiens malonyl-CoA(5-) in Recon X, through Pathway Commons
Pathway Commons derived these pairs by rule from the database's reactions. Any PMIDs belong to those reactions, and may not test the pair.

malonyl-CoA(5-) is produced from acetyl-CoA(4-) [PMID 7732023, 9099716, 10677481, 16854592, 17223360, 18455495 and 5 more]; all-cis-icosa-8,11,14-trienoyl-CoA; carboxyacetyl-[acyl-carrier protein] [PMID 11756679, 12882974, 15507492]; coenzyme A(4-) [PMID 1735445, 1988962, 2355017, 6361812, 7892212, 11756679 and 4 more]; hydrogencarbonate [PMID 7732023, 9099716, 10677481, 16854592, 17223360, 18455495 and 5 more].
malonyl-CoA(5-) is used to produce (7Z,10Z,13Z,16Z,19Z)-docosapentaenoyl-CoA [PMID 8832760, 11138005, 12323085, 12323090, 14636670, 15189125 and 1 more]; 3-oxodocosanoyl-CoA [PMID 10479480]; 3-oxoicosanoyl-CoA [PMID 10479480]; 3-oxooctadecanoyl-CoA [PMID 10479480]; 3-oxotetracosanoyl-CoA [PMID 10479480]; acetyl-CoA(4-) [PMID 10455107, 12123667, 12955715]; all-cis-icosa-8,11,14-trienoyl-CoA [PMID 8609415, 9732298, 10970790, 11138005, 15189125, 17168669]; carboxyacetyl-[acyl-carrier protein] [PMID 11756679, 12882974, 15507492]; coenzyme A(4-) [PMID 1735445, 1834642, 1988962, 2355017, 2669958, 5411545 and 31 more]; decanoyl-CoA(4-) [PMID 2669958, 11756679, 15507492]; hexadecanoic acid [PMID 2669958, 11756679, 12689621, 15507492]; lauroyl-CoA(4-) [PMID 11756679, 15507492]; myristoyl-CoA(4-) [PMID 2669958, 11756679, 15507492]; octanoyl-CoA(4-) [PMID 2669958, 11756679, 15507492]; palmitoyl-CoA(4-) [PMID 2669958, 11756679, 15507492]; stearoyl-CoA(4-) [PMID 2669958, 11756679, 15507492].
malonyl-CoA(5-) reacts with (5Z,8Z,11Z,14Z,17Z)-icosapentaenoyl-CoA [PMID 8832760, 11138005, 12323085, 12323090, 14636670, 15189125 and 1 more]; (6Z,9Z,12Z,15Z)-octadecatetraenoyl-CoA [PMID 10899997, 10970790, 11138005, 12716664, 14636670, 15189125]; (7Z,10Z,13Z,16Z,19Z)-docosapentaenoyl-CoA [PMID 1834642, 10970790, 14636670]; (R)-carnitine [PMID 1735445, 1988962, 2355017, 6361812, 7892212, 12651823 and 1 more]; acetyl-CoA(4-) [PMID 2669958, 11756679, 12689621, 15507492]; all-cis-icosa-8,11,14-trienoyl-CoA [PMID 10970790]; arachidonoyl-CoA(4-) [PMID 10970790, 11138005, 12371743, 14636670, 15189125, 20038752 and 1 more]; decanoyl-CoA(4-) [PMID 11756679, 15507492]; gamma-linolenoyl-CoA(4-) [PMID 10970790, 11138005, 15189125]; holo-[acyl-carrier protein] [PMID 11756679, 12882974, 15507492]; icosanoyl-CoA [PMID 10479480]; lauroyl-CoA(4-) [PMID 2669958, 11756679, 15507492]; myristoyl-CoA(4-) [PMID 2669958, 11756679, 15507492]; octanoyl-CoA(4-) [PMID 2669958, 11756679, 15507492]; palmitoleoyl-CoA(4-) [PMID 10970790]; palmitoyl-CoA(4-) [PMID 2669958, 10479480, 11756679, 15507492, 19505953, 20937905 and 1 more]; stearoyl-CoA(4-) [PMID 10479480].